Reaction: L-cystine [side 1] = L-cystine [side 2]
Mass and charge balanced. Transport between compartments.

The same reaction in each source database:
- BiGG: L Cystine C6H12N2O4S2 [periplasm] = L Cystine C6H12N2O4S2 [extracellular]
- BiGG: L Cystine C6H12N2O4S2 [periplasm] = L Cystine C6H12N2O4S2 [cytosol]
- BiGG: L Cystine C6H12N2O4S2 [model boundary] = L Cystine C6H12N2O4S2 [cytosol]
- BiGG: L Cystine C6H12N2O4S2 [model boundary] = L Cystine C6H12N2O4S2 [extracellular]
- MetaCyc: cystine [inside] => cystine [outside]
- Rhea: L-cystine(out) = L-cystine(in)
- SABIO-RK: L-Cystine [inside] <=> L-Cystine [outside]
- ModelSEED: Cystine [inside] = Cystine [outside]

Names: L cystine transport via diffusion extracellular to periplasm; Cystine efflux transport; Demand for L-Cystine; L Cystine exchange; transport of cystine

Source identifiers: BiGG CYSItex, BiGG CYSItpp, BiGG DM_Lcystin_c, BiGG EX_cysi__L_e, MetaCyc TRANS-RXN-267, Rhea 76303, SABIO-RK 14825, ModelSEED rxn42783
MetaNetX MNXR97004
